Putative inhibitor of glucose uptake transporter sgrT (sgrT, b4662, UniProt C1P5Z7)

Organism: Escherichia coli K-12 MG1655
General function: Involved in phosphoenolpyruvate-dependent sugar phospho
Specific function: Acts to promote recovery from glucose-phosphate stress due to intracellular accumulation of glucose-6-phosphate caused by disruption of glycolytic flux or in the presence of (toxic) non- metabolizable glucose phosphate analogs. It may do so by inhibiting the transporter activity for glucose uptake (ptsG) as cells that overexpress this protein do not seem to import glucose although they have nearly wild-type levels of ptsG

References:
PMID 9278503, PMID 16738553, PMID 19121005, PMID 18042713